Pathway: chorismate biosynthesis
Organism: Ruminiclostridium cellulolyticum (strain ATCC 35319 / DSM 5812 / JCM 6584 / H10) (Clostridium cellulolyticum)

Class: Metabolic intermediate biosynthesis

Sub-pathway: chorismate from D-erythrose 4-phosphate and phosphoenolpyruvate
Step 2 of 7: 3-dehydroquinate synthase, gene aroB (Ccel_1854), UniProt B8I359, EC 4.2.3.4
  7-phospho-2-dehydro-3-deoxy-D-arabino-heptonate = 3-dehydroquinate + phosphate [RHEA:21968]
  Cofactors: Co(2+), Zn(2+), NAD(+)
  Location: Cytoplasm
  Evidence for the pathway: by sequence model
Step 6 of 7: 3-phosphoshikimate 1-carboxyvinyltransferase, gene aroA (Ccel_2428), UniProt B8I5M2, EC 2.5.1.19
  3-phosphoshikimate + phosphoenolpyruvate => 5-O-(1-carboxyvinyl)-3-phosphoshikimate + phosphate [RHEA:21256]
  Location: Cytoplasm
  Evidence for the pathway: by sequence model
